Pathway figure: Beyond cancer cells: Targeting the tumor microenvironment with gene therapy and armed oncolytic virus
Paper: Beyond cancer cells: Targeting the tumor microenvironment with gene therapy and armed oncolytic virus. Peter Kok-Ting Wan, et al. Mol Ther. 2021 May 5;29(5):1668-1682. PMC8116634, F1
Possible Homo sapiens genes, matched automatically to the figure's text: IL2, IL12A, IL12B, TNF, VEGFA, VEGFB, VEGFC, VEGFD, PGF, CSF2, CD247, CD3D, CD3E, CD3G, BCR, IGKV3D-20

Caption: Strategies of armed OVs for targeting the TMEOVs infect and lyse cancer cells, releasing the armed biologics to the TME. Matrix-degrading enzymes such as hyaluronidase, collagenase, and matrix metalloproteinase are used to degrade the dense and viscous cancer stroma. Bispecific antibodies such as bispecific T cell engager targeting FAP and FRβ are designed to selective deplete cancer-associated fibroblasts and immunosuppressive M2 macrophages, and activate endogenous T cells independent of the MHC class I molecule. Monovalent antibodies such as anti-CTLA-4 and anti-PD-L1 antibodies can also be encoded by OVs to block the inhibitory receptors on regulatory T cells and tumor cells. In addition, cytokines such as GM-CSF and TNF-α can be armed in OVs to promote dendritic cell maturation and macrophage repolarization. IL-2 and IL-12 have also been used to promote T cell proliferation and activation. Soluble VEGFR receptor composed of VEGFR fused to an Fc domain is encoded by OVs to block the VEGF/VEGFR pathway for suppressing angiogenesis. CTLA-4, cytotoxic T lymphocyte-associated protein 4; FAP, fibroblast activation protein α; FRβ, folate receptor β; GM-CSF, granulocyte-macrophage colony-stimulating factor; IL-2, interleukin-2; IL-12, interleukin-12; PD-L1, programmed death-ligand 1; TNF-α, tumor necrosis factor α; VEGF, vascular endothelial growth factor; VEGFR, VEGF receptor.
